MNXR196610: reaction in the MetaNetX namespace

Reaction: elymoclavine aldehyde + O2 + NADPH = NADP(+) + Paspalic acid + H2O
Mass and charge balanced.
Compounds:
- elymoclavine aldehyde (MNXM1100689; metacycM:CPD-14471), C16H17N2O, charge 1, SMILES C[NH+]1CC(C=O)=C[C@@H]2C3=CC=CC4=C3C(=CN4)C[C@H]21
- O2 (MNXM735438; chebi:15379), O2, charge 0, SMILES O=O
- NADPH (MNXM738702; chebi:57783), C21H26N7O17P3, charge -4, SMILES NC(=O)C1=CN([C@@H]2O[C@H](COP(=O)([O-])OP(=O)([O-])OC[C@H]3O[C@@H](N4C=NC5=C4N=CN=C5N)[C@H](OP(=O)([O-])[O-])[C@@H]3O)[C@@H](O)[C@H]2O)C=CC1
- NADP(+) (MNXM5; chebi:58349), C21H25N7O17P3, charge -3, SMILES NC(=O)C1=CC=C[N+]([C@@H]2O[C@H](COP(=O)([O-])OP(=O)([O-])OC[C@H]3O[C@@H](N4C=NC5=C4N=CN=C5N)[C@H](OP(=O)([O-])[O-])[C@@H]3O)[C@@H](O)[C@H]2O)=C1
- Paspalic acid (MNXM8991; keggC:C22432), C16H16N2O2, charge 0, SMILES CN1CC(C(=O)O)=C[C@@H]2C3=CC=CC4=C3C(=CN4)C[C@H]21
- H2O (WATER; mnx:WATER), H2O, charge 0, SMILES [H]O[H]

The same reaction in each source database:
- ModelSEED rxn48343: NADPH + O2 + elymoclavine aldehyde = H2O + NADP + ergoline-8-carboxylic acid
